# Xanthotoxin + [Reduced NADPH---hemoprotein reductase] + Oxygen <=> 5-Hydroxyxanthotoxin + [Oxidized NADPH---hemoprotein reductase] + H2O
KEGG reaction R12858

## Equation
Xanthotoxin + [Reduced NADPH---hemoprotein reductase] + Oxygen <=> 5-Hydroxyxanthotoxin + [Oxidized NADPH---hemoprotein reductase] + H2O

## Compounds
H2O (C00001, H2O)
Oxygen (C00007, O2)
Xanthotoxin (C01864, C12H8O4)
5-Hydroxyxanthotoxin (C02951, C12H8O5)
[Reduced NADPH---hemoprotein reductase] (C03024)
[Oxidized NADPH---hemoprotein reductase] (C03161)

## Pathways
Biosynthesis of various plant secondary metabolites (map00999)
Biosynthesis of secondary metabolites (map01110)

## Enzymes
indole-3-carbonyl nitrile 4-hydroxylase (EC 1.14.14.165)

## Orthologs
indole-3-carbonyl nitrile 4-hydroxylase (CYP82C2, K23137): Arabidopsis CYP82C2

## References
Kruse T et al. In planta biocatalysis screen of P450s identifies 8-methoxypsoralen as a substrate for the CYP82C subfamily, yielding original chemical structures. Chem Biol 15:149-56 (2008) PMID:18291319
